# Tenascin-R complex
Organism: Mus musculus
Complex Portal accession: CPX-1033
Also called: Restrictin complex; Janusin complex; J1-160 complex; J1-180 complex; J1-160/J1-180 complex; J1-160/180 complex
Assembly: Homotrimer

A matricellular glycoprotein complex of the extracellular matrix (ECM), and in particularly of the perineuronal net, where it assembles complexes of ECM proteins, glycosaminoglycans and proteoglycans. Almost exclusively expressed by and located on oligodendrocyte and myelin in the central nervous system. Also appears transiently on Schwann cells during peripheral nerve development and at differentiated nodes of Ranvier. Not expressed by astrocytes or fibroblasts but may regulate their adhesion properties. Expression is low in embryos and increases with progression to adulthood but decreases with individual cell differentiation. Regulated by various growth factors and lectins. Regulates cell adhesion, migration and differentiation and neurite outgrowth through domain-specific interactions depending on cell type and developmental context: Positively regulates cell adhesion and differentiation by binding surface sulfatides on O4+ oligodendrocytes. Negatively regulates fibronectin- and integrin-mediated neurite outgrowth and cell adhesion by interacting with contactin-1 (CNTN1/F3, P12960) or fibronectin FN1 (P11276) itself or by binding cell-surface chondroitin sulfate glycosaminoglycans or gangliosides of oligodendrocyte or their precursors. Oligomerisation negatively affects its inhibitory role on cell adhesion and neural outgrowth. Regulates cell plasticity by regulating secretion of growth factor and cytokines. Induces the generation of GABAergic neurons. Involved in synapse formation.

Properties: Forms homodimer and homotrimers (more commonly) and homooligomers in the presence of divalent metal ions. Subunits are disulphide-linked to each other within their N-terminal domains. TN-R undergoes extensive post-translational modification with three distinct sulfated oligosaccharide structures: HNK-1 (GlcUA-3-SO4), O-linked chondroitin sulfate glycosaminoglycans, and GalNAc-4-SO4. Occurs in 2 distinct molecular weight variants: 160 kDa and 180 kDa.

Gene Ontology: tenascin complex (GO:0090733); perineuronal net (GO:0072534); regulation of cell adhesion (GO:0030155); chondroitin sulfate proteoglycan binding (GO:0035373); glycolipid binding (GO:0051861); ganglioside binding (GO:0035594); regulation of cell migration (GO:0030334); negative regulation of neuron projection development (GO:0010977); regulation of cell differentiation (GO:0045595); extracellular matrix structural constituent (GO:0005201); extracellular matrix (GO:0031012)

Components:
Tnr (Tenascin-R, UniProt Q8BYI9), 3 copies

Evidence: biological system reconstruction evidence based on inference from background scientific knowledge used in manual assertion (ECO:0005547)
References: PMID 7678967, PMID 9169525, PMID 8244531, PMID 2477380, PMID 10748320, PMID 25131780, PMID 22634605, PMID 25793574, PMID 7527058, PMID 10383637, PMID 10773191